MNXR182993: reaction in the MetaNetX namespace

Reaction: CMP (MNXM1103302) + G00251 (MNXM9316) = CMP-N-acetyl-beta-neuraminate (MNXM1103953) + G00393 (MNXM13325)
Not balanced or not checked.

The same reaction in each source database:
- ModelSEED rxn39518: CMP-N-acetylneuraminate + PA5 = CMP + PA6
